Pathway figure: Mammalian sialic acid metabolism
Paper: Metabolic glycoengineering: Sialic acid and beyond. Jian Du, et al. Glycobiology. 2009 Dec;19(12):1382-1401. PMC2770326, Fig. 2
Candidate Homo sapiens genes, from OCR of the figure and alias matching: KL, NEU1, NEU3, NEU2, NEU4, ST3GAL1, ST6GALNAC3, ST3GAL2, ST3GAL3, ST6GAL1, ST6GALNAC5, ST3GAL4, ST6GAL2, ST8SIA2, ST3GAL6, ST8SIA3, ST6GALNAC2, ST8SIA4, ST8SIA1, ST8SIA6, ST8SIA5, ST6GALNAC4, GNPNAT1, PGM3, UAP1, GNE, CMAS, NANP, NANS

Caption: Overview of mammalian sialic acid metabolism. (A) The hexosamine pathway converts glucosamine-6-phosphate (GlcN-6P) into the nucleotide sugar UDP-GlcNAc, which in turn is converted into ManNAc by GNE (pathway details are provided elsewhere (Hanover )). (B) ManNAc is the dedicated metabolic precursor for the sialic acid biosynthetic pathway that produces Neu5Ac in the cytosol and then enters the nucleus where CMP-Neu5Ac is synthesized (in most nonhuman species, a proportion of CMP-Neu5Ac is converted to CMP-Neu5Gc). (C) These two nucleotide sugars are transported into lumen of the Golgi where they are used by several sialyltransferases (up to 20 in human cells, dependent on cell- and tissue-dependent expression patterns) to produce α2,3-, α2,6-, or α2,8-linked sialoglycoproteins or gangliosides. (D) Finally, sialosides are recycled by one of four neuraminidases, thereby regenerating sialic acid monomers that can be re-used by a cell. The full names of enzymes are given in Table S1 available online in the Supplementary Data.
